GJE1 (Homo sapiens): relations recorded in Comparative Toxicogenomics Database

GJE1 is affected by cisplatin [PMID 21791302]; panobinostat [PMID 21791302].